Bacterioferritin (bfr, b3336, UniProt P0ABD3); also called BFR, Cytochrome b-1, Cytochrome b-557

Organism: Escherichia coli K-12 MG1655
EC: 1.16.3.1
General function: Inorganic ion transport and metabolism
Specific function: May perform analogous functions in iron detoxification and storage to that of animal ferritins

Pathways
Porphyrin and chlorophyll metabolism (ec00860)

Reactions
Oxygen + 4 Fe2+ + 4 Hydrogen ion <=> 4 Fe3+ + 2 Water
4 Iron + 4 Hydrogen ion + Oxygen => 4 Fe3+ + 2 Water

Metabolites
Fe2+; Fe3+; Hydrogen ion; Iron; Oxygen; Water

Gene Ontology
Function: binding; catalytic activity; cation binding; ferric iron binding; ion binding; iron ion binding; metal ion binding; oxidoreductase activity; transition metal ion binding
Process: biological regulation; cation transport; cellular cation homeostasis; cellular di-, tri-valent inorganic cation homeostasis; cellular ion homeostasis; cellular iron ion homeostasis; chemical homeostasis; establishment of localization; homeostatic process; ion homeostasis; ion transport; iron ion transport; metabolic process; metal ion transport; oxidation reduction; regulation of biological quality; transition metal ion transport; transport

References
PMID 2661540, PMID 2644932, PMID 9278503, PMID 9867433, PMID 7664064, PMID 16738553, PMID 7959070